Organism: Homo sapiens
Source: PhosphoSitePlus regulatory sites

Modified sites with a known effect (1):
- S477 phosphorylation: DIGARSLsVLRSMMY | function: protein conformation; enzymatic activity, altered | note: Inhibits filament assembly | PMID 38323936

Protein: IMPDH1 (inosine monophosphate dehydrogenase 1)
Protein type: EC 1.1.1.205; Nucleotide Metabolism - purine; Oxidoreductase; Xenobiotic Metabolism - drug metabolism - other enzymes
UniProt: P20839
